microRNA: hsa-miR-644a
Species: Homo sapiens
Database: miRTarBase
Content: experimentally tested microRNA to target interactions; genes are those of the organism named

Repressed targets with strong evidence (5):
- ACTB (actin beta): Luciferase reporter assay, qRT-PCR, Western blot (site ccucucccaaguccacac, CCUCUCCCAAGUCCACUG); PMID 23091630
- CTBP1 (C-terminal binding protein 1): Luciferase reporter assay, qRT-PCR, Western blot; PMID 27409664, 27983935
- GAPDH (glyceraldehyde-3-phosphate dehydrogenase): Luciferase reporter assay, qRT-PCR, Western blot (site ACUGCUGGGGAGUCCCUGCCACACU, ACUGCUGGGGAGUCCCUGCGUGUGU); PMID 23091630
- GLIS3 (GLIS family zinc finger 3): Immunofluorescence, In situ hybridization, Luciferase reporter assay, qRT-PCR, Western blotting; PMID 33520363
- PTBP1 (polypyrimidine tract binding protein 1): Immunofluorescence, In situ hybridization, Luciferase reporter assay, qRT-PCR, Western blotting (site GCCUUCCUGCAGCCACACA); PMID 33520363

Weak evidence from HITS-CLIP, PMID 19536157 (3):
CREB5, MAZ, MS4A1

Weak evidence from HITS-CLIP, PMID 21572407 (1):
- SDK2 (sidekick cell adhesion molecule 2)

Weak evidence from HITS-CLIP, PMID 23313552 (6):
- CAMKK2 (calcium/calmodulin dependent protein kinase kinase 2)
- MRPL37 (mitochondrial ribosomal protein L37)
- NUP98 (nucleoporin 98 and 96 precursor)
- RHOG (ras homolog family member G)
- SCAMP3 (secretory carrier membrane protein 3)
- ZNF529 (zinc finger protein 529)

Weak evidence from HITS-CLIP, PMID 23824327 (8):
B3GALT5 C15orf61 ELFN1 POU2F1 IL1RAPL1 ZNF28 SLC22A6 ZNF548

Weak evidence from HITS-CLIP, PMID 24906430 (10):
- SBK1 (SH3 domain binding kinase 1)
- SSX2B (SSX family member 2B)
- TMEM130 (transmembrane protein 130)
- SATB1 (SATB homeobox 1)
- SSX2 (SSX family member 2)
- UBLCP1 (ubiquitin like domain containing CTD phosphatase 1)
- TRIOBP (TRIO and F-actin binding protein)
- CARNS1 (carnosine synthase 1)
- CDK15 (cyclin dependent kinase 15)
- NCDN (neurochondrin)

Weak evidence from HITS-CLIP, PMID 27418678 (6):
CACNA1A, EFNB1, MAF, MAP2, NOS1, RSPO1

Weak evidence from HITS-CLIP, PMID 28735896 (2):
RASSF4, LAD1

Weak evidence from PAR-CLIP, PMID 20371350 (15):
- CFAP418 (cilia and flagella associated protein 418)
- ANGPTL3 (angiopoietin like 3)
- PPIP5K2 (diphosphoinositol pentakisphosphate kinase 2)
- URGCP-MRPS24 (URGCP-MRPS24 readthrough)
- SOD2 (superoxide dismutase 2)
- SULT1B1 (sulfotransferase family 1B member 1)
- RPS28 (ribosomal protein S28)
- DNAJC10 (DnaJ heat shock protein family (Hsp40) member C10)
- SIGLEC14 (sialic acid binding Ig like lectin 14)
- LDHD (lactate dehydrogenase D)
- ENTPD4 (ectonucleoside triphosphate diphosphohydrolase 4)
- EIF4E (eukaryotic translation initiation factor 4E)
- SFT2D2 (SFT2 domain containing 2)
- RGS5 (regulator of G protein signaling 5)
- DCAF8 (DDB1 and CUL4 associated factor 8)

Weak evidence from PAR-CLIP, PMID 21572407 (3):
- DMTF1 (cyclin D binding myb like transcription factor 1)
- HDDC2 (HD domain containing 2)
- IGLON5 (IgLON family member 5)

Weak evidence from PAR-CLIP, PMID 22100165 (2):
- CHRNA6 (cholinergic receptor nicotinic alpha 6 subunit)
- NKX6-1 (NK6 homeobox 1)

Weak evidence from PAR-CLIP, PMID 23446348 (6):
CHAF1B, SH3BP4, DYNAP, BUB1, HDGF, EXTL3

Weak evidence from PAR-CLIP, PMID 23592263 (12):
- VPS28 (VPS28 subunit of ESCRT-I)
- LNPK (lunapark, ER junction formation factor)
- PDP2 (pyruvate dehydrogenase phosphatase catalytic subunit 2)
- PRICKLE1 (prickle planar cell polarity protein 1)
- DPYSL5 (dihydropyrimidinase like 5)
- CDK6 (cyclin dependent kinase 6)
- PRRC2B (proline rich coiled-coil 2B)
- SESN2 (sestrin 2)
- IFITM1 (interferon induced transmembrane protein 1)
- SLC9A1 (solute carrier family 9 member A1)
- KLHL25 (kelch like family member 25)
- COLGALT1 (collagen beta(1-O)galactosyltransferase 1)

Weak evidence from PAR-CLIP, PMID 24398324 (2):
NRBF2, SMAD7

Weak evidence from PAR-CLIP, PMID 26701625 (11):
NACC1, AP2M1, FOSL1, DDX6, DCAKD, PGAP4, GTF3C1, SMCR8, ELFN2, NKD1, MPP2

Weak evidence from PAR-CLIP, PMID 27292025 (3):
C5orf46, COTL1, TMEM184B
